PABPN1 (poly(A) binding protein, nuclear 1)
Signalling relations curated in SPIKE. Organism: Homo sapiens.

- Member of: 3' end cleaved, ligated exon containing complex (complex); Cleavage and Polyadenylation Complex (complex)
- Downstream: PABPN1 activates (+) Poly-A tail [Wang 2006, PMID 16378590]
- Interacts with: YWHAZ [PMID 15161933]